One subsystem of iKS1317 (BioModels BIOMD0000001087), a genome-scale metabolic model of an unnamed organism: 3 reactions and 6 genes.
The model assigns no subsystems; reactions are grouped by the KEGG pathway of their KEGG reaction, so a group may be only a fragment of its pathway.

reaction | equation | compartment | EC | gene rule | PMID
Salicylate 1-monooxygenase | 2 H+ + Nicotinamide adenine dinucleotide - reduced + O2 + salicylate -> CATECHOL + CO2 + H2O + Nicotinamide adenine dinucleotide | cytoplasm | 1.14.13.1 | SCE29.14c | -
2-oxopent-4-enoate hydratase | H2O + 2-oxopent-4-enoate -> 4-hydroxy-2-ketovalerate | cytoplasm | 4.2.1.80 | SCP1299 or SCP155c | -
cyclase | 4-hydroxy-2-ketovalerate -> Acetaldehyde + Pyruvate | cytoplasm | 4.1.3.39 | SC4G6.17c or SCP1301 or SCP153c | -

Genes: SCE29.14c, SC4G6.17c, SCP1301, SCP153c, SCP1299, SCP155c

Subsystem: Dioxin degradation